Acarbose
Rattus norvegicus, Comparative Toxicogenomics Database, MeSH D020909

Acarbose results in decreased expression of protein:
- Ins1, Lep, Npy (PMID 18290871)
- Fasn (PMID 8101498)
- Tnf (PMID 12717270)

Acarbose results in increased expression of protein:
- Adipoq (PMID 18290871)
- Slc2a1 (PMID 11779583)
- Slc2a4 (PMID 1767839)

Acarbose results in decreased expression of mRNA:
- Cyp2e1, Tnf (PMID 14975757)
- Fasn (PMID 8101498)

Acarbose results in decreased secretion of protein:
- Ins1 (PMID 8101498)

Acarbose results in increased secretion of protein:
- Ins1 (PMID 1767839)

Acarbose results in increased susceptibility to protein:
- Ins1 (PMID 18290871)

Acarbose results in increased expression of mRNA:
- Slc2a4 (PMID 1767839)

Interactions in context:
- Acarbose inhibits the reaction [Fructose results in increased expression of CCL2 mRNA] (PMID 17133782)
- Acarbose inhibits the reaction [Fructose results in increased expression of CCL2 protein] (PMID 17133782)
- Acarbose inhibits the reaction [[Dietary Sucrose co-treated with Sodium Chloride, Dietary] results in increased expression of INS1 protein] (PMID 9313782)

Effects on cell and tissue processes:
- Acarbose inhibits the reaction [[Dietary Sucrose co-treated with Sodium Chloride, Dietary] results in decreased positive regulation of urine volume], in Cardiovascular System (PMID 9313782)
- Acarbose inhibits the reaction [[Dietary Sucrose co-treated with Sodium Chloride, Dietary] results in increased regulation of blood pressure], in Cardiovascular System (PMID 9313782)
- Acarbose inhibits the reaction [[Dietary Sucrose co-treated with Sodium Chloride, Dietary] results in decreased renal sodium excretion], in Cardiovascular System (PMID 9313782)
